MNXR205322: reaction in the MetaNetX namespace

Reaction: (25R)-cholest-5-en-3beta,7alpha,26-triol (MNXM1104086) + NADP(+) (MNXM5) + H2O (WATER) = (25R)-cholest-5-ene-3beta,26-diol (MNXM1363872) + H(+) (MNXM1) + O2 (MNXM735438) + NADPH (MNXM738702)
Mass and charge balanced.

The same reaction in each source database:
- VMH HMR_1798: O2 + h + Nicotinamide adenine dinucleotide phosphate - reduced + 26-hydroxycholesterol => Water + Nicotinamide adenine dinucleotide phosphate + 7alpha,26-dihydroxycholesterol
- VMH P4507B12r: O2 + h + Nicotinamide adenine dinucleotide phosphate - reduced + 26-hydroxycholesterol => Water + Nicotinamide adenine dinucleotide phosphate + 7alpha,26-dihydroxycholesterol
- VMH RE1803C: O2 + h + Nicotinamide adenine dinucleotide phosphate - reduced + 26-hydroxycholesterol => Water + Nicotinamide adenine dinucleotide phosphate + 7alpha,26-dihydroxycholesterol
